EC 3.2.1.199: sulfoquinovosidase (BRENDA)
MetaCyc pathways: sulfoquinovosyl diacylglycerides and sulfoquinovosyl glycerol degradation

Protein:
- Escherichia coli, Escherichia coli ML308 [Okuyama 2004, Shibuya 1961]
- yihQ (P32138); Escherichia coli [Speciale 2016]

Natural substrates and products:
- a sulfoquinovosyl diacylglyceride + H2O -> 6-sulfo-D-quinovose + a diacylglycerol (product: complete conversion to sulfoquinose); Escherichia coli [Speciale 2016]

Substrates and products:
- enzyme shows weak activities on isomaltose, D-glucosyl fluoride and 4-nitrophenyl alpha-glucoside, but the hydrolytic activities on maltose, kojibiose, nigerose, trehalose, isomaltotriose, glucose 1-phosphate, panose, alpha-maltosyl fluoride, alpha-xylosyl Xuoride, 4-nitrophenyl alpha-xyloside, and isoprimeverose are under detectable limits; Escherichia coli [Okuyama 2004]
- no substrate: 4-nitrophenyl alpha-D-glucopyranoside; Escherichia coli [Speciale 2016]
- no substrates: methyl sulfoquinovoside, ethyl sulfoquinovoside, n-propyl sulfoquinovoside; Escherichia coli, Escherichia coli ML308 [Shibuya 1961]
- 1-sulfoquinovosylglycerol + H2O -> 6-sulfo-D-quinovose + glycerol; Escherichia coli [Speciale 2016]
- 2-hydroxyethyl sulfoquinovoside + H2O -> ?; Escherichia coli, Escherichia coli ML308 [Shibuya 1961]
- 3-hydroxypropyl sulfoquinovoside + H2O -> ?; Escherichia coli, Escherichia coli ML308 [Shibuya 1961]
- 4-nitrophenyl alpha-sulfoquinovoside + H2O -> 6-sulfo-D-quinovose + 4-nitrophenol; Escherichia coli [Speciale 2016]
- a sulfoquinovosyl 2,3-diacylglyceride + H2O -> 6-sulfo-D-quinovose + a diacylglycerol (product: complete conversion to sulfoquinose); Escherichia coli, Escherichia coli ML308 [Shibuya 1961]

Inhibitors (-):
- 5-fluoro-beta-L-idopyranosyl fluoride (mechanism-based inactivator, soaking of crystals yields a covalent glycosyl-enzyme complex in a 1S3 pyranose conformation); Escherichia coli [Speciale 2016]
- beta-D-galactopyranosyl glycerol; Escherichia coli [Shibuya 1961]

KM:
- 0.22 mM for 4-nitrophenyl alpha-sulfoquinovoside (pH not specified in the publication, temperature not specified in the publication); Escherichia coli [Speciale 2016]

kcat:
- 14.3 s-1 for 4-nitrophenyl alpha-sulfoquinovoside (pH not specified in the publication, temperature not specified in the publication); Escherichia coli [Speciale 2016]

kcat/KM:
- 64 mM-1 s-1 for 4-nitrophenyl alpha-sulfoquinovoside (pH not specified in the publication, temperature not specified in the publication); Escherichia coli [Speciale 2016]

Variants:
- D405N (inactive); Escherichia coli [Speciale 2016]
- D472A (inactive); Escherichia coli [Speciale 2016]
- D472N (inactive); Escherichia coli [Speciale 2016]

Subunits:
- x * 77274, calculated, x * 70000, SDS-PAGE; Escherichia coli [Okuyama 2004]

Molecular weight:
- 70000 Da; Escherichia coli [Okuyama 2004]

pH optimum:
- 7 (assay at); Escherichia coli [Shibuya 1961]

Temperature optimum:
- 25 °C (assay at); Escherichia coli [Shibuya 1961]

Crystal structure:
- structure reveals an (alphabeta)8 barrel appended with a small beta-sheet domain. Residue D405 fulfills the role of catalytic nucleophile and D472 acts as a general acid-base; Escherichia coli [Speciale 2016]

Cloning:
- expression in Escherichia coli; Escherichia coli [Speciale 2016]

Names used:
- yihQ; Escherichia coli [Okuyama 2004, Speciale 2016]

References:
[Okuyama 2004] Okuyama, M.; Mori, H.; Chiba, S.; Kimura A. Overexpression and characterization of two unknown proteins, YicI and YihQ, originated from Escherichia coli (2004), Protein Expr. Purif., 37, 170-179.
[Speciale 2016] Speciale, G.; Jin, Y.; Davies, G.J.; Williams, S.J.; Goddard-Borger, E.D. YihQ is a sulfoquinovosidase that cleaves sulfoquinovosyl diacylglyceride sulfolipids (2016), Nat. Chem. Biol., 12, 215-217.
[Shibuya 1961] Shibuya, I.; Benson, A. Hydrolysis of alpha-sulphoquinovosides by beta-galactosidase (1961), Nature, 192, 1186-1187.